Caption: The on-centre receptive field of AII amacrine cells is produced via the rods → rod bipolar cell (RB) → AII amacrine cell pathway. Illumination of the periphery of the AII cell receptive field results in a characteristic off-surround response. There are two possible circuits underlying the surround response. In the first, peripheral signals are carried to the inner retina by the rods →rod bipolar cell → S1-S2 amacrine cell route. In turn, these peripherally generated signals are carried centrally, providing direct GABAergic feedback to rod bipolar cell axon terminals (large circle). Alternatively, an unidentified amacrine cell (?) may provide surround inhibition via direct feedforward inhibitory inputs onto AII amacrine cell dendrites (small circle). Open arrowheads, sign-conserving excitatory synapses; filled arrowheads, converting sign-inverting inhibitory synapses; AII, AII amacrine cell; S1-S2, S1-S2 amacrine cells; OPL, outer plexiform layer; INL, inner nuclear layer; IPL, inner plexiform layer.
Paper: Feedback inhibition in the inner plexiform layer underlies the surround-mediated responses of AII amacrine cells in the mammalian retina. Béla Völgyi, et al. J Physiol. 2002 Mar 1;539(Pt 2):603-614. PMC2290143, F5
Pathway figure: Feedback inhibition in the inner plexiform layer underlies the surround-mediated responses of AII amacrine cells in the mammalian retina
